Polypeptide chain elongation in Citrobacter koseri (strain ATCC BAA-895 / CDC 4225-83 / SGSC4696)

Class: Protein biosynthesis

Member: Elongation factor P, gene efp (CKO_03687), UniProt A8AMQ1
  Location: Cytoplasm
  Function: Involved in peptide bond synthesis. Alleviates ribosome stalling that occurs when 3 or more consecutive Pro residues or the sequence PPG is present in a protein, possibly by augmenting the peptidyl transferase activity of the ribosome. Modification of Lys-34 is required for alleviation.
  Evidence for the pathway: by sequence model
Member: Elongation factor protein EfpL, gene efpL (CKO_00610), UniProt A8AE51
  Location: Cytoplasm
  Function: Involved in peptide bond synthesis. Alleviates ribosome stalling at di-proline-containing sequences; in rare cases stalled nascent peptides lacking di-Pro can also be rescued.
  Evidence for the pathway: by sequence model
